Reaction: dodecanoyl-CoA + FAD + H2O = (3S)-3-hydroxydodecanoyl-CoA + FADH2 + 2 H(+)
Mass and charge balanced.
Compounds:
- dodecanoyl-CoA (MNXM1092909; chebi:57375), C33H54N7O17P3S, charge -4, SMILES CCCCCCCCCCCC(=O)SCCNC(=O)CCNC(=O)[C@H](O)C(C)(C)COP(=O)([O-])OP(=O)([O-])OC[C@H]1O[C@@H](N2C=NC3=C2N=CN=C3N)[C@H](O)[C@@H]1OP(=O)([O-])[O-]
- FAD (MNXM1364149; chebi:57692), C27H33N9O15P2, charge 0, SMILES CC1=CC2=C(C=C1C)N(C[C@H](O)[C@H](O)[C@H](O)COP(=O)(O)OP(=O)(O)OC[C@H]1O[C@@H](N3C=NC4=C3N=CN=C4N)[C@H](O)[C@@H]1O)C1=NC(=O)NC(=O)C1=N2
- H2O (WATER; mnx:WATER), H2O, charge 0, SMILES [H]O[H]
- (3S)-3-hydroxydodecanoyl-CoA (MNXM1104711; chebi:62558), C33H54N7O18P3S, charge -4, SMILES CCCCCCCCC[C@H](O)CC(=O)SCCNC(=O)CCNC(=O)[C@H](O)C(C)(C)COP(=O)([O-])OP(=O)([O-])OC[C@H]1O[C@@H](N2C=NC3=C2N=CN=C3N)[C@H](O)[C@@H]1OP(=O)([O-])[O-]
- FADH2 (MNXM1105762; chebi:58307), C27H33N9O15P2, charge -2, SMILES CC1=CC2=C(C=C1C)N(C[C@H](O)[C@H](O)[C@H](O)COP(=O)([O-])OP(=O)([O-])OC[C@H]1O[C@@H](N3C=NC4=C3N=CN=C4N)[C@H](O)[C@@H]1O)C1=C(N2)C(=O)NC(=O)N1
- H(+) (MNXM1; mnx:PROTON), H, charge 1, SMILES [H+]

The same reaction in each source database:
- BiGG: Flavin adenine dinucleotide reduced + (S)-3-Hydroxydodecanoyl-CoA = Flavin adenine dinucleotide oxidized + H2O H2O + Dodecanoyl-CoA (n-C12:0CoA)
- VMH: Water + Flavin adenine dinucleotide oxidized + Dodecanoyl-CoA (n-C12:0CoA) => Flavin adenine dinucleotide reduced + (S)-3-Hydroxydodecanoyl-CoA

Names: Fatty Acid Beta Oxidation (C12->Ohc12), Mitochondrial

Source identifiers: BiGG FAOXC12C12OHm, VMH FAOXC12C12OHm
MetaNetX MNXR157331
